Organism: Homo sapiens

Regulation collected from pathway and interaction resources:
Binding partners, no direction known: ABHD16A [HuRI, IntAct; PMID 25416956, 29892012, 32296183]; ARL6IP1 [HuRI, IntAct; PMID 25416956, 29892012, 32296183]; ATP6V0C [HINT, HuRI, IntAct; PMID 33961781, 32296183]; CMTM5 [HINT, HuRI; PMID 33961781]; GABARAPL1 [HINT, HuRI, IntAct; PMID 26040720, 25416956, 29892012, 32296183]; IFITM3 [HINT, HuRI, IntAct; PMID 33961781, 32296183]; MAP1LC3A [HINT, HuRI, IntAct; PMID 26040720, 25416956, 29892012, 32296183]; REEP6 [HINT, HuRI; PMID 33961781]; STAP1 [HuRI, IntAct; PMID 25416956, 32296183]

Intercellular roles and location: intracellular, transmembrane

Target: RETREG3
Identifier: Q86VR2
Protein name: Reticulophagy regulator 3